Trans-cinnamate biosynthesis in Nicotiana tabacum (Common tobacco)

Class: Phenylpropanoid metabolism

Sub-pathway: trans-cinnamate from L-phenylalanine
Step 1 of 1: Phenylalanine ammonia-lyase, UniProt P45733, EC 4.3.1.24
  L-phenylalanine = (E)-cinnamate + NH4(+) [RHEA:21384]
  Location: Cytoplasm
  Function: This is a key enzyme of plant metabolism catalyzing the first reaction in the biosynthesis from L-phenylalanine of a wide variety of natural products based on the phenylpropane skeleton.
  Evidence for the pathway: curator inference
Step 1 of 1: Phenylalanine ammonia-lyase, gene PALA, UniProt P35513, EC 4.3.1.24
  L-phenylalanine = (E)-cinnamate + NH4(+) [RHEA:21384]
  Location: Cytoplasm
  Evidence for the pathway: curator inference
Step 1 of 1: Phenylalanine ammonia-lyase, gene TPA1, UniProt P25872, EC 4.3.1.24
  L-phenylalanine = (E)-cinnamate + NH4(+) [RHEA:21384]
  Location: Cytoplasm
  Evidence for the pathway: curator inference
